1-(2-(3,4-dichlorophenyl)ethyl)-4-methylpiperazine
Mus musculus, Comparative Toxicogenomics Database, MeSH C093337

1-(2-(3,4-dichlorophenyl)ethyl)-4-methylpiperazine results in decreased activity of protein:
- Sigmar1 (PMID 30661753)

Interactions in context:
- 1-(2-(3,4-dichlorophenyl)ethyl)-4-methylpiperazine inhibits the reaction [Linuron promotes the reaction [[IL1B protein co-treated with TNF protein] results in increased expression of CCL2 mRNA]] (PMID 30661753)
- 1-(2-(3,4-dichlorophenyl)ethyl)-4-methylpiperazine inhibits the reaction [Linuron promotes the reaction [[IL1B protein co-treated with TNF protein] results in increased expression of CSF2 mRNA]] (PMID 30661753)
- 1-(2-(3,4-dichlorophenyl)ethyl)-4-methylpiperazine inhibits the reaction [Linuron promotes the reaction [[IL1B protein co-treated with TNF protein] results in increased expression of ERN1 protein modified form]] (PMID 30661753)
- 1-(2-(3,4-dichlorophenyl)ethyl)-4-methylpiperazine inhibits the reaction [[IL1B protein co-treated with TNF protein co-treated with Linuron] results in increased expression of RELA protein modified form] (PMID 30661753)
- 1-(2-(3,4-dichlorophenyl)ethyl)-4-methylpiperazine inhibits the reaction [[IL1B protein co-treated with TNF protein co-treated with Linuron] results in increased expression of XBP1 protein modified form] (PMID 30661753)
- 1-(2-(3,4-dichlorophenyl)ethyl)-4-methylpiperazine inhibits the reaction [[IL1B protein co-treated with TNF protein co-treated with Linuron] results in increased splicing of XBP1 mRNA] (PMID 30661753)
- 1-(2-(3,4-dichlorophenyl)ethyl)-4-methylpiperazine inhibits the reaction [Linuron promotes the reaction [[IL1B protein co-treated with TNF protein] results in increased expression of IL6 mRNA]] (PMID 30661753)
- 1-(2-(3,4-dichlorophenyl)ethyl)-4-methylpiperazine inhibits the reaction [Linuron promotes the reaction [[IL1B protein co-treated with TNF protein] results in increased expression of NOS2 mRNA]] (PMID 30661753)
